Organism: Pseudomonas putida (strain ATCC 700007 / DSM 6899 / JCM 31910 / BCRC 17059 / LMG 24140 / F1)

Sub-pathway: NH(3) and pyruvate from D-alanine
Step 1 of 1: D-amino acid dehydrogenase, gene dadA (Pput_5180), UniProt A5WAY8, EC 1.4.99.-
  a D-alpha-amino acid + A + H2O = a 2-oxocarboxylate + AH2 + NH4(+) [RHEA:18125]
  Cofactors: FAD
  Function: Oxidative deamination of D-amino acids.

Pathway: D-alanine degradation (amino-acid degradation) in Pseudomonas putida (strain ATCC 700007 / DSM 6899 / JCM 31910 / BCRC 17059 / LMG 24140 / F1).
